SynGO synapse annotation of Rpl8
GO-CAM causal activity model. Organism: Mus musculus.
Rationale: 18/5/2018 Pim rule: NAS_CPLX_1 rationale: Ribosomes are present in the axonal compartment (Fig.1, RL22 used as marker protein using the RiboTag mouse line; electron and fluorescence microscopy) and protein translation is shown to occur in this compartment (PMID:27321671). RL8 is a generally accepted constituent of the ribosome. No functions of RL8 are known independent from the ribosomal complex. Inference to term "translation (GO:0006412)" occurs_in "presynapse (GO:0098793)" is trivial. C_ref CC: SynGO ID #1681 ("presynaptic ribosome") P_inf CC: SynGO ID #625 P_inf CC additional: - Bayes et al.(2012), PMID:23071613, TableS1, prep:psd - Distler et al.(2014), PMID:25211037, Table S1, prep:synapse Complex membership: RL8 protein is a fixed member of the 60S ribosomal subunit complex. - Shown in crystal structure (PMID:28138070, see Fig.1, name: ul2) - GO annotations to "structural constituent of ribosome (GO:0003735)" (ISO and IEA). Experimental description: Briefly adult mouse brains (2-16 months, 20 animals, 10 g wet weight) were homogenized ... p. 915

Annotated activities:
1. activity of Rpl8 [author statement without traceable support: PMID 16452087]
   part of: translation at presynapse [PMID 16452087]

Gene products: Rpl8